# Prostacyclin receptor (PTGIR, UniProt P43119)

Organism: Homo sapiens

## Transport
Prostaglandin I2: Extracellular Space => Cytosol; transporter in Cell Membrane

## Reactions it takes part in
Prostacyclin receptor + Guanosine triphosphate => Prostacyclin receptor + Guanosine diphosphate + Guanine nucleotide-binding protein alpha + Guanine nucleotide-binding protein gamma-beta; catalysed by Guanine nucleotide-binding protein alpha-beta-gamma

## Function
Receptor for prostacyclin (prostaglandin I2 or PGI2). The activity of this receptor is mediated by G(s) proteins which activate adenylate cyclase